Text mining of the figure suggests these Homo sapiens genes: TLR9, CD83, TBK1, IRF3, TLR2, TLR7, MYD88, IRF7, CCL5, CXCL9, CCL4, CCL2, CCL3

Caption: Dendritic cell in pathogenesis of dengue infection. A. (a–f) DENV is recognized by DC-SIGN and MR on the surface of myeloid dendritic cells, which is responsible for the internalization of the viral particle. This viral particle is sensed by RIG-1 and MDA5 in the cytoplasm, which induces type I IFN signalling cascade. Upon stimulation, they secrete TNF-α, IFN-α, IL-1β, IL-6, IL-8, CXCL9, IP-10, CCL5, CCL2, CCL4 and CCL3. CCL3 recruits neutrophils, and CCL2 and CCL4 recruit monocytes to the site of inflammation. (h) These monocytes subsequently, in an auto-feedback loop manner, activate dendritic cells, boosting the immune response. (g) IFN-γ in the circulation aids in inducing the expression of IL-12p70, which is essential for TH1 polarization. (i) As apoptotic gene expression increases, bystander dendritic cell gets activated, culminating in a heightened immune response. (j–m) Upon dengue infection, mtDNA released is sensed by the TLR9 receptor localized in the endosome, which initiates a cascade of events through the activation of NF-κB and MAPKp38 signalling, which is vital for eliciting an antiviral response. B. The mechanism by which plasmacytoid dendritic cells get activated is when a naïve cell interacts with a DENV-infected cell by forming a bridge-like structure composed of actin filaments. Viral particle traverses from the infected to the naïve cell via this framework. TLR7 on naïve cells interacts with viral RNA and induces type I IFN response. Additionally, another Toll-like receptor, TLR2/MyD88, present on the surface of dendritic cells, is crucial for triggering DC maturation and initiating a TH2-based immune response by activating the NF-κB signalling pathway
Paper: Interplay between innate immune cells and inflammatory mediators in dengue infection: an evolving therapeutic paradigm. Akrite Mishra, et al. Expert Rev Mol Med. 2025;27(NA). PMC12558635, F5
Pathway figure: Dendritic cell in pathogenesis of dengue infection
